# Lipase 3 (TGL3, YMR313C, UniProt P40308); also called Triacylglycerol lipase 3 (part 3 of 3)

Organism: Saccharomyces cerevisiae S288C

## Reactions
DG(10:0/24:0/0:0) + water => hydron + Palmitic acid + MG(14:0/0:0/0:0)
DG(10:0/22:0/0:0) + water => hydron + Palmitic acid + MG(16:0/0:0/0:0)
DG(10:0/20:0/0:0) + water => hydron + Palmitic acid + MG(18:0/0:0/0:0)
DG(12:0/24:0/0:0) + water => hydron + Palmitic acid + MG(12:0/0:0/0:0)
DG(12:0/22:0/0:0) + water => hydron + Palmitic acid + MG(14:0/0:0/0:0)
DG(12:0/20:0/0:0) + water => hydron + Palmitic acid + MG(16:0/0:0/0:0)
DG(12:0/18:0/0:0) + water => hydron + Palmitic acid + MG(18:0/0:0/0:0)
DG(14:0/20:0/0:0) + water => hydron + Palmitic acid + MG(14:0/0:0/0:0)
DG(14:0/18:0/0:0) + water => hydron + Palmitic acid + MG(16:0/0:0/0:0)
DG(15:0/18:0/0:0) + water => hydron + Palmitic acid + MG(15:0/0:0/0:0)
DG(10:0/10:0/0:0) + water => hydron + Palmitic acid + MG(29:0/0:0/0:0)
DG(10:0/12:0/0:0) + water => hydron + Palmitic acid + MG(27:0/0:0/0:0)
DG(10:0/25:0/0:0) + water => hydron + Palmitic acid + MG(14:0/0:0/0:0)
DG(10:0/24:0/0:0) + water => hydron + Palmitic acid + MG(15:0/0:0/0:0)
DG(12:0/12:0/0:0) + water => hydron + Palmitic acid + MG(25:0/0:0/0:0)
DG(12:0/22:0/0:0) + water => hydron + Palmitic acid + MG(15:0/0:0/0:0)
DG(14:0/20:0/0:0) + water => hydron + Palmitic acid + MG(15:0/0:0/0:0)
DG(15:0/18:0/0:0) + water => hydron + Palmitic acid + MG(16:0/0:0/0:0)
DG(10:0/30:0/0:0) + water => hydron + Palmitic acid + MG(10:0/0:0/0:0)
DG(10:0/28:0/0:0) + water => hydron + Palmitic acid + MG(12:0/0:0/0:0)
DG(10:0/26:0/0:0) + water => hydron + Palmitic acid + MG(14:0/0:0/0:0)
DG(10:0/25:0/0:0) + water => hydron + Palmitic acid + MG(15:0/0:0/0:0)
DG(10:0/24:0/0:0) + water => hydron + Palmitic acid + MG(16:0/0:0/0:0)
DG(10:0/22:0/0:0) + water => hydron + Palmitic acid + MG(18:0/0:0/0:0)
DG(10:0/20:0/0:0) + water => hydron + Palmitic acid + MG(20:0/0:0/0:0)
DG(12:0/26:0/0:0) + water => hydron + Palmitic acid + MG(12:0/0:0/0:0)
DG(12:0/24:0/0:0) + water => hydron + Palmitic acid + MG(14:0/0:0/0:0)
DG(12:0/22:0/0:0) + water => hydron + Palmitic acid + MG(16:0/0:0/0:0)
DG(12:0/20:0/0:0) + water => hydron + Palmitic acid + MG(18:0/0:0/0:0)
DG(14:0/22:0/0:0) + water => hydron + Palmitic acid + MG(14:0/0:0/0:0)
DG(14:0/20:0/0:0) + water => hydron + Palmitic acid + MG(16:0/0:0/0:0)
DG(14:0/18:0/0:0) + water => hydron + Palmitic acid + MG(18:0/0:0/0:0)
DG(15:0/20:0/0:0) + water => hydron + Palmitic acid + MG(15:0/0:0/0:0)
DG(16:0/18:0/0:0) + water => hydron + Palmitic acid + MG(16:0/0:0/0:0)
DG(10:0/12:0/0:0) + water => hydron + Palmitic acid + MG(29:0/0:0/0:0)
DG(10:0/14:0/0:0) + water => hydron + Palmitic acid + MG(27:0/0:0/0:0)
DG(10:0/26:0/0:0) + water => hydron + Palmitic acid + MG(15:0/0:0/0:0)
DG(10:0/25:0/0:0) + water => hydron + Palmitic acid + MG(16:0/0:0/0:0)
DG(12:0/12:0/0:0) + water => hydron + Palmitic acid + MG(27:0/0:0/0:0)
DG(12:0/14:0/0:0) + water => hydron + Palmitic acid + MG(25:0/0:0/0:0)
DG(12:0/24:0/0:0) + water => hydron + Palmitic acid + MG(15:0/0:0/0:0)
DG(14:0/22:0/0:0) + water => hydron + Palmitic acid + MG(15:0/0:0/0:0)
DG(15:0/20:0/0:0) + water => hydron + Palmitic acid + MG(16:0/0:0/0:0)
DG(15:0/18:0/0:0) + water => hydron + Palmitic acid + MG(18:0/0:0/0:0)
DG(10:0/30:0/0:0) + water => hydron + Palmitic acid + MG(12:0/0:0/0:0)
DG(10:0/28:0/0:0) + water => hydron + Palmitic acid + MG(14:0/0:0/0:0)
DG(10:0/15:0/0:0) + water => hydron + Palmitic acid + MG(27:0/0:0/0:0)
DG(10:0/26:0/0:0) + water => hydron + Palmitic acid + MG(16:0/0:0/0:0)
DG(10:0/24:0/0:0) + water => hydron + Palmitic acid + MG(18:0/0:0/0:0)
DG(10:0/22:0/0:0) + water => hydron + Palmitic acid + MG(20:0/0:0/0:0)
DG(12:0/28:0/0:0) + water => hydron + Palmitic acid + MG(12:0/0:0/0:0)
DG(12:0/26:0/0:0) + water => hydron + Palmitic acid + MG(14:0/0:0/0:0)
DG(12:0/15:0/0:0) + water => hydron + Palmitic acid + MG(25:0/0:0/0:0)
DG(12:0/24:0/0:0) + water => hydron + Palmitic acid + MG(16:0/0:0/0:0)
DG(12:0/22:0/0:0) + water => hydron + Palmitic acid + MG(18:0/0:0/0:0)
DG(12:0/20:0/0:0) + water => hydron + Palmitic acid + MG(20:0/0:0/0:0)
DG(14:0/24:0/0:0) + water => hydron + Palmitic acid + MG(14:0/0:0/0:0)
DG(14:0/22:0/0:0) + water => hydron + Palmitic acid + MG(16:0/0:0/0:0)
DG(14:0/20:0/0:0) + water => hydron + Palmitic acid + MG(18:0/0:0/0:0)
DG(15:0/22:0/0:0) + water => hydron + Palmitic acid + MG(15:0/0:0/0:0)
DG(16:0/20:0/0:0) + water => hydron + Palmitic acid + MG(16:0/0:0/0:0)
DG(16:0/18:0/0:0) + water => hydron + Palmitic acid + MG(18:0/0:0/0:0)
DG(10:0/14:0/0:0) + water => hydron + Palmitic acid + MG(29:0/0:0/0:0)
DG(10:0/28:0/0:0) + water => hydron + Palmitic acid + MG(15:0/0:0/0:0)
DG(10:0/16:0/0:0) + water => hydron + Palmitic acid + MG(27:0/0:0/0:0)
DG(10:0/25:0/0:0) + water => hydron + Palmitic acid + MG(18:0/0:0/0:0)
DG(12:0/12:0/0:0) + water => hydron + Palmitic acid + MG(29:0/0:0/0:0)
DG(12:0/14:0/0:0) + water => hydron + Palmitic acid + MG(27:0/0:0/0:0)
DG(12:0/26:0/0:0) + water => hydron + Palmitic acid + MG(15:0/0:0/0:0)
DG(12:0/16:0/0:0) + water => hydron + Palmitic acid + MG(25:0/0:0/0:0)
DG(14:0/14:0/0:0) + water => hydron + Palmitic acid + MG(25:0/0:0/0:0)
DG(14:0/24:0/0:0) + water => hydron + Palmitic acid + MG(15:0/0:0/0:0)
DG(15:0/22:0/0:0) + water => hydron + Palmitic acid + MG(16:0/0:0/0:0)
DG(15:0/20:0/0:0) + water => hydron + Palmitic acid + MG(18:0/0:0/0:0)
DG(10:0/30:0/0:0) + water => hydron + Palmitic acid + MG(14:0/0:0/0:0)
DG(10:0/15:0/0:0) + water => hydron + Palmitic acid + MG(29:0/0:0/0:0)
DG(10:0/28:0/0:0) + water => hydron + Palmitic acid + MG(16:0/0:0/0:0)
DG(10:0/26:0/0:0) + water => hydron + Palmitic acid + MG(18:0/0:0/0:0)
DG(10:0/24:0/0:0) + water => hydron + Palmitic acid + MG(20:0/0:0/0:0)
DG(10:0/22:0/0:0) + water => hydron + Palmitic acid + MG(22:0/0:0/0:0)
DG(12:0/30:0/0:0) + water => hydron + Palmitic acid + MG(12:0/0:0/0:0)
DG(12:0/28:0/0:0) + water => hydron + Palmitic acid + MG(14:0/0:0/0:0)
DG(12:0/15:0/0:0) + water => hydron + Palmitic acid + MG(27:0/0:0/0:0)
DG(12:0/26:0/0:0) + water => hydron + Palmitic acid + MG(16:0/0:0/0:0)
DG(12:0/24:0/0:0) + water => hydron + Palmitic acid + MG(18:0/0:0/0:0)
DG(12:0/22:0/0:0) + water => hydron + Palmitic acid + MG(20:0/0:0/0:0)
DG(14:0/26:0/0:0) + water => hydron + Palmitic acid + MG(14:0/0:0/0:0)
DG(14:0/15:0/0:0) + water => hydron + Palmitic acid + MG(25:0/0:0/0:0)
DG(14:0/24:0/0:0) + water => hydron + Palmitic acid + MG(16:0/0:0/0:0)
DG(14:0/22:0/0:0) + water => hydron + Palmitic acid + MG(18:0/0:0/0:0)
DG(14:0/20:0/0:0) + water => hydron + Palmitic acid + MG(20:0/0:0/0:0)
DG(15:0/24:0/0:0) + water => hydron + Palmitic acid + MG(15:0/0:0/0:0)
DG(16:0/22:0/0:0) + water => hydron + Palmitic acid + MG(16:0/0:0/0:0)
DG(16:0/20:0/0:0) + water => hydron + Palmitic acid + MG(18:0/0:0/0:0)
DG(18:0/18:0/0:0) + water => hydron + Palmitic acid + MG(18:0/0:0/0:0)
DG(10:0/30:0/0:0) + water => hydron + Palmitic acid + MG(15:0/0:0/0:0)
DG(10:0/16:0/0:0) + water => hydron + Palmitic acid + MG(29:0/0:0/0:0)
DG(10:0/18:0/0:0) + water => hydron + Palmitic acid + MG(27:0/0:0/0:0)
DG(10:0/25:0/0:0) + water => hydron + Palmitic acid + MG(20:0/0:0/0:0)
DG(12:0/14:0/0:0) + water => hydron + Palmitic acid + MG(29:0/0:0/0:0)
DG(12:0/28:0/0:0) + water => hydron + Palmitic acid + MG(15:0/0:0/0:0)
DG(12:0/16:0/0:0) + water => hydron + Palmitic acid + MG(27:0/0:0/0:0)
DG(12:0/18:0/0:0) + water => hydron + Palmitic acid + MG(25:0/0:0/0:0)
DG(14:0/14:0/0:0) + water => hydron + Palmitic acid + MG(27:0/0:0/0:0)
DG(14:0/26:0/0:0) + water => hydron + Palmitic acid + MG(15:0/0:0/0:0)
DG(14:0/16:0/0:0) + water => hydron + Palmitic acid + MG(25:0/0:0/0:0)
DG(15:0/25:0/0:0) + water => hydron + Palmitic acid + MG(15:0/0:0/0:0)
DG(15:0/24:0/0:0) + water => hydron + Palmitic acid + MG(16:0/0:0/0:0)
DG(15:0/22:0/0:0) + water => hydron + Palmitic acid + MG(18:0/0:0/0:0)
DG(15:0/20:0/0:0) + water => hydron + Palmitic acid + MG(20:0/0:0/0:0)
DG(10:0/30:0/0:0) + water => hydron + Palmitic acid + MG(16:0/0:0/0:0)
DG(10:0/28:0/0:0) + water => hydron + Palmitic acid + MG(18:0/0:0/0:0)
DG(10:0/26:0/0:0) + water => hydron + Palmitic acid + MG(20:0/0:0/0:0)
DG(10:0/24:0/0:0) + water => hydron + Palmitic acid + MG(22:0/0:0/0:0)
DG(12:0/30:0/0:0) + water => hydron + Palmitic acid + MG(14:0/0:0/0:0)
DG(12:0/15:0/0:0) + water => hydron + Palmitic acid + MG(29:0/0:0/0:0)
DG(12:0/28:0/0:0) + water => hydron + Palmitic acid + MG(16:0/0:0/0:0)
DG(12:0/26:0/0:0) + water => hydron + Palmitic acid + MG(18:0/0:0/0:0)
DG(12:0/24:0/0:0) + water => hydron + Palmitic acid + MG(20:0/0:0/0:0)
DG(12:0/22:0/0:0) + water => hydron + Palmitic acid + MG(22:0/0:0/0:0)
DG(14:0/28:0/0:0) + water => hydron + Palmitic acid + MG(14:0/0:0/0:0)
DG(14:0/15:0/0:0) + water => hydron + Palmitic acid + MG(27:0/0:0/0:0)
DG(14:0/26:0/0:0) + water => hydron + Palmitic acid + MG(16:0/0:0/0:0)
DG(14:0/24:0/0:0) + water => hydron + Palmitic acid + MG(18:0/0:0/0:0)
DG(14:0/22:0/0:0) + water => hydron + Palmitic acid + MG(20:0/0:0/0:0)
DG(15:0/26:0/0:0) + water => hydron + Palmitic acid + MG(15:0/0:0/0:0)
DG(15:0/25:0/0:0) + water => hydron + Palmitic acid + MG(16:0/0:0/0:0)
DG(16:0/24:0/0:0) + water => hydron + Palmitic acid + MG(16:0/0:0/0:0)
DG(16:0/22:0/0:0) + water => hydron + Palmitic acid + MG(18:0/0:0/0:0)
DG(16:0/20:0/0:0) + water => hydron + Palmitic acid + MG(20:0/0:0/0:0)
DG(18:0/20:0/0:0) + water => hydron + Palmitic acid + MG(18:0/0:0/0:0)
DG(10:0/18:0/0:0) + water => hydron + Palmitic acid + MG(29:0/0:0/0:0)
DG(10:0/20:0/0:0) + water => hydron + Palmitic acid + MG(27:0/0:0/0:0)
DG(10:0/25:0/0:0) + water => hydron + Palmitic acid + MG(22:0/0:0/0:0)
DG(12:0/30:0/0:0) + water => hydron + Palmitic acid + MG(15:0/0:0/0:0)
DG(12:0/16:0/0:0) + water => hydron + Palmitic acid + MG(29:0/0:0/0:0)
DG(12:0/18:0/0:0) + water => hydron + Palmitic acid + MG(27:0/0:0/0:0)
DG(12:0/20:0/0:0) + water => hydron + Palmitic acid + MG(25:0/0:0/0:0)
DG(14:0/14:0/0:0) + water => hydron + Palmitic acid + MG(29:0/0:0/0:0)
DG(14:0/28:0/0:0) + water => hydron + Palmitic acid + MG(15:0/0:0/0:0)
DG(14:0/16:0/0:0) + water => hydron + Palmitic acid + MG(27:0/0:0/0:0)
DG(14:0/18:0/0:0) + water => hydron + Palmitic acid + MG(25:0/0:0/0:0)
DG(15:0/27:0/0:0) + water => hydron + Palmitic acid + MG(15:0/0:0/0:0)
DG(15:0/26:0/0:0) + water => hydron + Palmitic acid + MG(16:0/0:0/0:0)
DG(15:0/24:0/0:0) + water => hydron + Palmitic acid + MG(18:0/0:0/0:0)
DG(15:0/22:0/0:0) + water => hydron + Palmitic acid + MG(20:0/0:0/0:0)
DG(16:0/25:0/0:0) + water => hydron + Palmitic acid + MG(16:0/0:0/0:0)

## Pathways
Choline metabolism (PW002494); Triacylglycerol metabolism (PW002695); Triacylglycerol metabolism TG(10:0/10:0/10:0) (PW007514); Triacylglycerol metabolism TG(10:0/10:0/12:0) (PW007575); Triacylglycerol metabolism TG(10:0/10:0/14:0) (PW007576); Glycerolipid metabolism (ec00561)

## Metabolites
Palmitic acid; myristic acid; TG(16:0/16:0/16:0); Trimyristin; 1,3-Dipalmitin; hydron; water; TG(18:0/18:0/18:0); DG(16:0/16:0/0:0); TG(12:0/12:0/18:1(9Z)); TG(12:0/14:0/16:0); TG(12:0/14:0/16:1(9Z)); TG(12:0/14:1(9Z)/16:1(9Z)); TG(12:0/16:0/16:0); TG(12:0/16:0/16:1(9Z)); TG(12:0/16:0/18:1(9Z)); TG(12:0/16:1(9Z)/16:1(9Z)); TG(12:0/16:1(9Z)/18:1(9Z)); TG(14:0/16:0/16:0); TG(14:0/16:0/16:1(9Z)); TG(14:0/16:1(9Z)/16:1(9Z)); TG(16:0/16:0/18:0); DG(14:0/14:0/0:0); TG(10:0/10:0/10:0); TG(10:0/10:0/12:0); TG(10:0/10:0/14:0); TG(10:0/12:0/12:0); TG(10:0/10:0/14:1(9Z)); TG(10:0/10:0/16:0); TG(10:0/12:0/14:0); TG(12:0/12:0/12:0); TG(10:0/10:0/16:1(9Z)); TG(10:0/12:0/14:1(9Z)); TG(10:0/10:0/18:0); TG(10:0/12:0/16:0); TG(10:0/14:0/14:0); TG(12:0/12:0/14:0); TG(10:0/10:0/18:1(9Z)); TG(10:0/12:0/16:1(9Z)); TG(10:0/14:0/14:1(9Z)); TG(12:0/12:0/14:1(9Z)); TG(10:0/10:0/20:0); TG(10:0/12:0/18:0); TG(10:0/14:0/16:0); TG(10:0/15:0/15:0); TG(12:0/12:0/16:0); TG(12:0/14:0/14:0); TG(10:0/10:0/20:1(13Z)); TG(10:0/12:0/18:1(9Z)); TG(10:0/14:0/16:1(9Z)); TG(10:0/14:1(9Z)/16:0); TG(10:0/15:0/15:1(9Z)); TG(12:0/12:0/16:1(9Z)); TG(12:0/14:0/14:1(9Z)); TG(10:0/14:1(9Z)/16:1(9Z)); TG(10:0/15:1(9Z)/15:1(9Z)); TG(12:0/14:1(9Z)/14:1(9Z)); TG(10:0/10:0/22:0); TG(10:0/12:0/20:0); TG(10:0/14:0/18:0); TG(10:0/16:0/16:0); TG(12:0/12:0/18:0); TG(12:0/15:0/15:0); TG(10:0/10:0/22:1(13Z)); TG(10:0/12:0/20:1(13Z)); TG(10:0/14:0/18:1(9Z)); TG(10:0/14:1(9Z)/18:0); TG(10:0/16:0/16:1(9Z)); TG(12:0/14:1(9Z)/16:0); TG(12:0/15:0/15:1(9Z)); TG(14:0/14:0/14:1(9Z)); TG(10:0/14:1(9Z)/18:1(9Z)); TG(10:0/16:1(9Z)/16:1(9Z)); TG(12:0/15:1(9Z)/15:1(9Z)); TG(14:0/14:1(9Z)/14:1(9Z)); TG(14:1(9Z)/14:1(9Z)/14:1(9Z)); TG(10:0/15:0/18:0); TG(12:0/15:0/16:0); TG(14:0/14:0/15:0); TG(10:0/10:0/23:1(9Z)); TG(10:0/15:0/18:1(9Z)); TG(10:0/15:1(9Z)/18:0); TG(12:0/15:0/16:1(9Z)); TG(12:0/15:1(9Z)/16:0); TG(14:0/14:0/15:1(9Z)); TG(14:0/14:1(9Z)/15:0); TG(10:0/15:1(9Z)/18:1(9Z)); TG(12:0/15:1(9Z)/16:1(9Z)); TG(14:0/14:1(9Z)/15:1(9Z)); TG(14:1(9Z)/14:1(9Z)/15:0); TG(10:0/10:0/24:0); TG(10:0/12:0/22:0); TG(10:0/14:0/20:0); TG(10:0/16:0/18:0); TG(12:0/12:0/20:0); TG(12:0/14:0/18:0); TG(14:0/14:0/16:0); TG(14:0/15:0/15:0); TG(10:0/10:0/24:1(15Z)); TG(10:0/12:0/22:1(13Z)); TG(10:0/14:0/20:1(13Z)); TG(10:0/14:1(9Z)/20:0); TG(10:0/16:0/18:1(9Z)); TG(10:0/16:1(9Z)/18:0); TG(12:0/12:0/20:1(13Z)); TG(12:0/14:0/18:1(9Z)); TG(12:0/14:1(9Z)/18:0); TG(14:0/14:0/16:1(9Z)); TG(14:0/14:1(9Z)/16:0); TG(14:0/15:0/15:1(9Z)); TG(14:1(9Z)/15:0/15:0); TG(10:0/14:1(9Z)/20:1(13Z)); TG(10:0/16:1(9Z)/18:1(9Z)); TG(12:0/14:1(9Z)/18:1(9Z)); TG(14:0/14:1(9Z)/16:1(9Z)); TG(14:0/15:1(9Z)/15:1(9Z)); TG(14:1(9Z)/14:1(9Z)/16:0); TG(14:1(9Z)/15:0/15:1(9Z)); TG(10:0/10:0/25:0); TG(10:0/15:0/20:0); TG(12:0/15:0/18:0); TG(14:0/15:0/16:0); TG(15:0/15:0/15:0); TG(10:0/10:0/25:1(15Z)); TG(10:0/12:0/23:1(9Z)); TG(10:0/15:0/20:1(13Z)); TG(10:0/15:1(9Z)/20:0); TG(12:0/15:0/18:1(9Z)); TG(12:0/15:1(9Z)/18:0); TG(14:0/15:0/16:1(9Z)); TG(14:0/15:1(9Z)/16:0); TG(14:1(9Z)/15:0/16:0); TG(15:0/15:0/15:1(9Z)); TG(10:0/15:1(9Z)/20:1(13Z)); TG(12:0/15:1(9Z)/18:1(9Z)); TG(14:0/15:1(9Z)/16:1(9Z)); TG(14:1(9Z)/15:0/16:1(9Z)); TG(14:1(9Z)/15:1(9Z)/16:0); TG(15:0/15:1(9Z)/15:1(9Z)); TG(14:1(9Z)/15:1(9Z)/16:1(9Z)); TG(15:1(9Z)/15:1(9Z)/15:1(9Z)); TG(10:0/10:0/26:0); TG(10:0/12:0/24:0); TG(10:0/14:0/22:0); TG(10:0/16:0/20:0); TG(10:0/18:0/18:0); TG(12:0/12:0/22:0); TG(12:0/14:0/20:0); TG(12:0/16:0/18:0); TG(14:0/14:0/18:0); TG(15:0/15:0/16:0); TG(10:0/10:0/26:1(5Z)); TG(10:0/12:0/24:1(15Z)); TG(10:0/14:0/22:1(13Z)); TG(10:0/14:1(9Z)/22:0); TG(10:0/16:0/20:1(13Z)); TG(10:0/16:1(9Z)/20:0); TG(10:0/18:0/18:1(9Z)); TG(12:0/12:0/22:1(13Z)); TG(12:0/14:0/20:1(13Z)); TG(12:0/14:1(9Z)/20:0); TG(12:0/16:1(9Z)/18:0); TG(14:0/14:0/18:1(9Z)); TG(14:0/14:1(9Z)/18:0); TG(14:1(9Z)/16:0/16:0); TG(15:0/15:0/16:1(9Z)); TG(15:0/15:1(9Z)/16:0); TG(10:0/14:1(9Z)/22:1(13Z)); TG(10:0/16:1(9Z)/20:1(13Z)); TG(10:0/18:1(9Z)/18:1(9Z)); TG(12:0/14:1(9Z)/20:1(13Z)); TG(14:0/14:1(9Z)/18:1(9Z)); TG(14:1(9Z)/14:1(9Z)/18:0); TG(14:1(9Z)/16:0/16:1(9Z)); TG(15:0/15:1(9Z)/16:1(9Z)); TG(15:1(9Z)/15:1(9Z)/16:0); TG(10:0/10:0/27:0); TG(10:0/12:0/25:0); TG(10:0/15:0/22:0); TG(12:0/15:0/20:0); TG(14:0/15:0/18:0); TG(15:0/16:0/16:0); TG(10:0/10:0/28:0); TG(10:0/12:0/26:0); TG(10:0/14:0/24:0); TG(10:0/16:0/22:0); TG(10:0/18:0/20:0); TG(12:0/12:0/24:0); TG(12:0/14:0/22:0); TG(12:0/16:0/20:0); TG(12:0/18:0/18:0); TG(14:0/14:0/20:0); TG(14:0/16:0/18:0); TG(15:0/15:0/18:0); TG(10:0/10:0/29:0); TG(10:0/12:0/27:0); TG(10:0/14:0/25:0); TG(10:0/15:0/24:0); TG(12:0/12:0/25:0); TG(12:0/15:0/22:0); TG(14:0/15:0/20:0); TG(15:0/16:0/18:0); TG(10:0/10:0/30:0); TG(10:0/12:0/28:0); TG(10:0/14:0/26:0); TG(10:0/15:0/25:0); TG(10:0/16:0/24:0); TG(10:0/18:0/22:0); TG(10:0/20:0/20:0); TG(12:0/12:0/26:0); TG(12:0/14:0/24:0); TG(12:0/16:0/22:0); TG(12:0/18:0/20:0); TG(14:0/14:0/22:0); TG(14:0/16:0/20:0); TG(14:0/18:0/18:0); TG(15:0/15:0/20:0); TG(10:0/12:0/29:0); TG(10:0/14:0/27:0); TG(10:0/15:0/26:0); TG(10:0/16:0/25:0); TG(12:0/12:0/27:0); TG(12:0/14:0/25:0); TG(12:0/15:0/24:0); TG(14:0/15:0/22:0); TG(15:0/16:0/20:0); TG(15:0/18:0/18:0); TG(10:0/12:0/30:0); TG(10:0/14:0/28:0); TG(10:0/15:0/27:0); TG(10:0/16:0/26:0); TG(10:0/18:0/24:0); TG(10:0/20:0/22:0); TG(12:0/12:0/28:0); TG(12:0/14:0/26:0); TG(12:0/15:0/25:0); TG(12:0/16:0/24:0); TG(12:0/18:0/22:0); TG(12:0/20:0/20:0); TG(14:0/14:0/24:0); TG(14:0/16:0/22:0); TG(14:0/18:0/20:0); TG(15:0/15:0/22:0); TG(16:0/16:0/20:0); TG(16:0/18:0/18:0); TG(10:0/14:0/29:0); TG(10:0/15:0/28:0); TG(10:0/16:0/27:0); TG(10:0/18:0/25:0); TG(12:0/12:0/29:0); TG(12:0/14:0/27:0); TG(12:0/15:0/26:0); TG(12:0/16:0/25:0); TG(14:0/14:0/25:0); TG(14:0/15:0/24:0); TG(15:0/16:0/22:0); TG(15:0/18:0/20:0); TG(10:0/14:0/30:0); TG(10:0/15:0/29:0); TG(10:0/16:0/28:0); TG(10:0/18:0/26:0); TG(10:0/20:0/24:0); TG(10:0/22:0/22:0); TG(12:0/12:0/30:0); TG(12:0/14:0/28:0); TG(12:0/15:0/27:0); TG(12:0/16:0/26:0); TG(12:0/18:0/24:0); TG(12:0/20:0/22:0); TG(14:0/14:0/26:0); TG(14:0/15:0/25:0); TG(14:0/16:0/24:0); TG(14:0/18:0/22:0); TG(14:0/20:0/20:0); TG(15:0/15:0/24:0); TG(16:0/16:0/22:0); TG(16:0/18:0/20:0); TG(10:0/15:0/30:0); TG(10:0/16:0/29:0); TG(10:0/18:0/27:0); TG(10:0/20:0/25:0); TG(12:0/14:0/29:0); TG(12:0/15:0/28:0); TG(12:0/16:0/27:0); TG(12:0/18:0/25:0); TG(14:0/14:0/27:0); TG(14:0/15:0/26:0); TG(14:0/16:0/25:0); TG(15:0/15:0/25:0); TG(15:0/16:0/24:0); TG(15:0/18:0/22:0); TG(15:0/20:0/20:0); TG(10:0/16:0/30:0); TG(10:0/18:0/28:0); TG(10:0/20:0/26:0); TG(10:0/22:0/24:0); TG(12:0/14:0/30:0); TG(12:0/15:0/29:0); TG(12:0/16:0/28:0); TG(12:0/18:0/26:0); TG(12:0/20:0/24:0); TG(12:0/22:0/22:0); TG(14:0/14:0/28:0); TG(14:0/15:0/27:0); TG(14:0/16:0/26:0); TG(14:0/18:0/24:0); TG(14:0/20:0/22:0); TG(15:0/15:0/26:0); TG(15:0/16:0/25:0); TG(16:0/16:0/24:0); TG(16:0/18:0/22:0); TG(16:0/20:0/20:0); TG(18:0/18:0/20:0); TG(10:0/18:0/29:0); TG(10:0/20:0/27:0); TG(10:0/22:0/25:0); TG(12:0/15:0/30:0); TG(12:0/16:0/29:0); TG(12:0/18:0/27:0); TG(12:0/20:0/25:0); TG(14:0/14:0/29:0); TG(14:0/15:0/28:0); TG(14:0/16:0/27:0); TG(14:0/18:0/25:0); TG(15:0/15:0/27:0); TG(15:0/16:0/26:0); TG(15:0/18:0/24:0); TG(15:0/20:0/22:0); TG(16:0/16:0/25:0); MG(14:1(9Z)/0:0/0:0); MG(16:1(9Z)/0:0/0:0); MG(18:1(9Z)/0:0/0:0); MG(22:1(13Z)/0:0/0:0); MG(24:1(15Z)/0:0/0:0)

## Gene Ontology
Function: binding; nucleotide binding; purine nucleotide binding; guanyl nucleotide binding; guanyl ribonucleotide binding; GTP binding
Process: metabolic process; primary metabolic process; lipid metabolic process

## References
PMID 9169872, PMID 7918444, PMID 10515935, PMID 12682047, PMID 14562106, PMID 18407956